SATB2: innate immunity interactions
Curated in InnateDB. Organism: Homo sapiens.

SATB2 interacts with AXIN2 (physical association; AXIN2 dna). chromatin immunoprecipitation assay, epithelial cell, colorectal adenocarcinoma cell line, PMID 27784965
SATB2 interacts with CD44 (physical association; CD44 dna). chromatin immunoprecipitation assay, epithelial cell, colorectal adenocarcinoma cell line, PMID 27784965
SATB2 interacts with ELAVL1 (physical association). anti bait coimmunoprecipitation, epithelial cell, cervical cancer cell line, PMID 19322201
SATB2 interacts with MEIS2 (physical association; MEIS2 dna). chromatin immunoprecipitation assay, epithelial cell, colorectal adenocarcinoma cell line, PMID 27784965
SATB2 interacts with PROM1 (physical association; PROM1 dna). chromatin immunoprecipitation assay, epithelial cell, colorectal adenocarcinoma cell line, PMID 27784965